MNXR130575: glucuronosyltransferase

Reaction: UDP + Imipramine beta-D-glucuronide = UDP-alpha-D-glucuronate + imipramine
Not balanced or not checked.
Compounds:
- UDP (MNXM1102128; chebi:58223), C9H11N2O12P2, charge -3, SMILES O=C1C=CN([C@@H]2O[C@H](COP(=O)([O-])OP(=O)([O-])[O-])[C@@H](O)[C@H]2O)C(=O)N1
- Imipramine beta-D-glucuronide (MNXM167983; sabiorkM:26659)
- UDP-alpha-D-glucuronate (MNXM1104890; chebi:58052), C15H19N2O18P2, charge -3, SMILES O=C1C=CN([C@@H]2O[C@H](COP(=O)([O-])OP(=O)([O-])O[C@H]3O[C@H](C(=O)[O-])[C@@H](O)[C@H](O)[C@H]3O)[C@@H](O)[C@H]2O)C(=O)N1
- imipramine (MNXM57246; chebi:47499), C19H24N2, charge 0, SMILES CN(C)CCCN1C2=C(C=CC=C2)CCC2=C1C=CC=C2
EC numbers: 2.4.1.17 (glucuronosyltransferase)

The same reaction in each source database:
- SABIO-RK 11532: UDPglucuronate + Imipramine = UDP + Imipramine beta-D-glucuronide
